Candidate Homo sapiens genes, from OCR of the figure and alias matching: CACNA1S, CALM3, MYLK2, MYLK, CALML4, KCNMA1, PLA2G2E, MYH11, ACTA2, ADRA1A, AGT, EDNRA, ARAF, RAF1, MAPK3, CALD1, GNA11, ACTG2, EDN1, GNAQ, PRKCA, PRKCE, PPP1CA, PPP1R12A, AVP, GNA12, ROCK2, ROCK1, RHOA, ADORA2A, ADCY2, CALCA, ADM, GNAS, PRKACA, PTGIR, RAMP2, ADCY9, ITPR1, NPPA, NPPB, NPR1, PRKG1, NPR2, GUCY1A2, GUCY1B2, EDN3, NPPC, CALM2, MAP2K2, RAMP3, PLA2G1B, PLCB4
Candidate Mus musculus genes, from OCR of the figure and alias matching: Cacna1s, Calm3, Mylk2, Mylk, Calml4, Kcnma1, Pla2g2e, Myh11, Myl9, Acta2, Adra1a, Agt, Agtr1a, Ednra, Araf, Raf1, Mapk3, Cald1, Gna11, Actg2, Edn1, Gnaq, Prkca, Prkce, Ppp1ca, Ppp1r12a, Avp, Gna12, Rock2, Rock1, Rhoa, Adora2a, Adcy2, Calca, Adm, Gnas, Prkaca, Ramp2, Adcy9, Itpr1, Nppa, Nppb, Npr1, Prkg1, Npr2, Npp, Gucy1a2, Gucy1b2, Edn3, Nppc, st, Calm2, Map2k2, Ramp3, Pla2g1b, Plcb4, Cm

Caption: Regulation of the vascular smooth muscle contraction pathway. (a) Rats treated with monocrotaline (MCT) and exposed to hypoxia (HM); (b) rats exposed to only hypoxia (HO); (c) rats treated with monocrotaline only (CM). Regulated genes: Acta2 (smooth muscle α-actin), Actg2 (actin, γ 2, smooth muscle, enteric), Adcy2 (adenylate cyclase 2), Adora2a (adenosine A2a receptor), Agtr1a (angiotensin II receptor, type 1a), Ang (angiogenin), Araf (v-raf murine sarcoma 3611 viral oncogene homolog), Avp (arginine vasopressin), Cacna1d/s (calcium channel, voltage-dependent, L type, α 1D/S subunit), Cald1 (caldesmon 1), Calm2 (calmodulin 2), Cyp4a1/8 (cytochrome P450, family 4, subfamily a, polypeptide 1/8), Gnas (GNAS complex locus), Gucy1b2 (guanylate cyclase 1, soluble, β 2), Itpr1 (inositol 1,4,5-trisphosphate receptor, type 1), Kcnmb2 (potassium large conductance calcium-activated channel, subfamily M, β member 2), Map2k2 (mitogen-activated protein kinase kinase 2), Mapk3 (mitogen-activated protein kinase 3), Myl9 (myosin, light chain 9, regulatory), Mylk2 (myosin light chain kinase 2), Npr1/2 (natriuretic peptide receptor guanylate cyclase A/B), Pla2g1b (phospholipase A2, group IB, pancreas), phospholipases A2 (Pla2g2d, Pla2g3, Pla2g4b, Pla2g6), Plcb4 (phospholipase C, β 4), Ppp1ca (protein phosphatase 1, catalytic subunit, α isozyme), Ppp1r12c/14a/14b (protein phosphatase 1, regulatory subunit 12C/14A/14B), Prkca/e (protein kinase C, α/epsilon), Ptgir (prostaglandin I2 (prostacyclin) receptor (IP)), Raf1 (v-raf-leukemia viral oncogene 1), Ramp1/3 (receptor (G protein-coupled) activity modifying protein 1/3), Rhoa (Ras homolog family member A); (d) correlation of fold-changes of VSMS genes in CM and HO with respect to CO; (e) correlation of fold-changes of vascular smooth muscle cell (VSMC) genes in HM and HO with respect to CO; (f) correlation of fold-changes of VSMC genes in HM and CM with respect to CO. Note the highly significant correlation of VSMC genes alterations in the three pulmonary hypertension (PH) models. Only genes with significant regulation in at least one PH model were included. Gene symbols were attached where the space allowed good readability.
Paper: Pulmonary Hypertension Remodels the Genomic Fabrics of Major Functional Pathways. Rajamma Mathew, et al. Genes (Basel). 2020 Feb;11(2):126. PMC7074533, F3
Pathway figure: The vascular smooth muscle contraction pathway
